ATP13A4 (Homo sapiens): relations recorded in Comparative Toxicogenomics Database
Gene-to-gene relations here were derived automatically, often by joining two papers through a shared chemical. They need not mean that one gene acts on the other.

ATP13A4 has its expression controlled by NOG [PMID 27188386].
ATP13A4 is affected by 17beta-estradiol [PMID 31614463]; 4,4'-sulfonyldiphenol [PMID 30616060]; CGP 52608 [PMID 28238834]; Licochalcone B [PMID 33647349]; N-Nitrosopyrrolidine [PMID 32234424]; O-methyleugenol [PMID 32234424]; aflatoxin B1 [PMID 27153756]; benzo[a]pyrene [PMID 27901495, 32234424]; carbamazepine [PMID 25979313]; dorsomorphin [PMID 27188386]; formaldehyde [PMID 27905399]; hydralazine [PMID 17183730]; panobinostat [PMID 27188386]; rotenone [PMID 29955902]; testosterone [PMID 33359661]; trichostatin A [PMID 24935251]; valproic acid [PMID 17183730].
ATP13A4 is in a complex with RORA.